Organism: Mus musculus
Source: CORUM 5.0

Subunits:
- Ahcyl1
- Nherf1
- Slc9a3

Complex: Ahcyl1-Slc9a3-Slc9a3r1 complex